Left side:
- CTP [CTP(4−)] (outside): CHEBI:37563; formula C9H12N3O14P3, charge -4; SMILES Nc1ccn([C@@H]2O[C@H](COP(=O)([O-])OP(=O)([O-])OP(=O)([O-])[O-])[C@@H](O)[C@H]2O)c(=O)n1
- GTP [GTP(4−)] (inside): CHEBI:37565; formula C10H12N5O14P3, charge -4; SMILES Nc1nc2c(ncn2[C@@H]2O[C@H](COP(=O)([O-])OP(=O)([O-])OP(=O)([O-])[O-])[C@@H](O)[C@H]2O)c(=O)[nH]1
Right side:
- CTP [CTP(4−)] (inside): CHEBI:37563; formula C9H12N3O14P3, charge -4; SMILES Nc1ccn([C@@H]2O[C@H](COP(=O)([O-])OP(=O)([O-])OP(=O)([O-])[O-])[C@@H](O)[C@H]2O)c(=O)n1
- GTP [GTP(4−)] (outside): CHEBI:37565; formula C10H12N5O14P3, charge -4; SMILES Nc1nc2c(ncn2[C@@H]2O[C@H](COP(=O)([O-])OP(=O)([O-])OP(=O)([O-])[O-])[C@@H](O)[C@H]2O)c(=O)[nH]1
Reaction SMILES (left to right): NC1=NC(=O)N([C@@H]2O[C@H](COP(=O)([O-])OP(=O)([O-])OP(=O)([O-])[O-])[C@@H](O)[C@H]2O)C=C1.NC1=NC2=C(N=CN2[C@@H]2O[C@H](COP(=O)([O-])OP(=O)([O-])OP(=O)([O-])[O-])[C@@H](O)[C@H]2O)C(=O)N1>>NC1=NC(=O)N([C@@H]2O[C@H](COP(=O)([O-])OP(=O)([O-])OP(=O)([O-])[O-])[C@@H](O)[C@H]2O)C=C1.NC1=NC2=C(N=CN2[C@@H]2O[C@H](COP(=O)([O-])OP(=O)([O-])OP(=O)([O-])[O-])[C@@H](O)[C@H]2O)C(=O)N1
Status: approved, transport across a membrane, chemically balanced.

Enzymes curated in Swiss-Prot (2 proteins, 2 organisms):
- Homo sapiens (Human): SLC25A36, Solute carrier family 25 member 36 (Q96CQ1; experimental; PMID:25320081)
- Mus musculus (Mouse): Slc25a36, Solute carrier family 25 member 36 (Q922G0; by similarity)

Literature: PMID:25320081

These participants make up RHEA:73619: CTP(out) + GTP(in) = CTP(in) + GTP(out)
